Causal activity model. Organism: Danio rerio.

1. protein binding, enabled by mgaa [physical interaction: PMID 30324105]
   input: zmynd11 [PMID 30324105]
   directly negatively regulates (-) step 2 (zmynd11 protein binding) [direct assay, mutant phenotype, physical interaction: PMID 30324105]
2. protein binding, enabled by zmynd11 [physical interaction: PMID 30324105]
   input: bmpr1aa [PMID 30324105]
   directly negatively regulates (-) step 3 (bmpr1aa activity) [direct assay, mutant phenotype, physical interaction: PMID 30324105]
3. activity of bmpr1aa [direct assay, mutant phenotype: PMID 30324105]
   is causally upstream of or within, positive effect (+) step 4 (SMAD protein signal transduction) [direct assay, mutant phenotype: PMID 30324105]
4. SMAD protein signal transduction
   part of: BMP signaling pathway [PMID 30324105]

Gene products: bmpr1aa, mgaa, zmynd11

Model: Regulation of BMP signaling via mgaa, zmynd11 (D. rerio)